mTORC1 is a component of mTOR that is directly inhibited by rapamycin and rapamycin derivatives like everolimus
Metastatic Renal Cancer: What Role for Everolimus?. Franck A. Belibi, et al. Clin Med Rev Oncol. ;2:4. PMC3998839, Figure 1

mTORC1 is a component of mTOR that is directly inhibited by rapamycin and rapamycin derivatives like everolimus. mTORC1 is activated by growth factors and amino acids, which activate Pi3K. Pi3K phosphorylates PiP2 to yield PiP3. PiP3 phosphorylates and activates Akt which phosphorylates and inhibits the TSC. TSC negatively regulates mTORC1 by inhibiting Rheb which normally activates mTORC1. PTEN, a phosphatase that dephosphorylates PiP3 to convert it back to PiP2, negatively regulates Pi3K. Upon activation of mTOR, the G1-S cell cycle transition and cell proliferation are stimulated while the apoptosis pathway is inhibited. In addition, mTOR acts as angiogenic agent via activation of HIF to promote tumor growth.

Candidate Homo sapiens genes, from OCR of the figure and alias matching: IGF1, EGF, PDK1, PTEN, TSC2, TSC1, RHEB, BCL2, BAD, CCND1, EEF2K, EIF4B, PDCD4, EIF4E
